N-ethylmaleimide-S-glutathione
Homo sapiens, Comparative Toxicogenomics Database, MeSH C054449

Interactions in context:
- ABCC6 protein affects the transport of N-ethylmaleimide-S-glutathione (PMID 11880368)
- Benzbromarone inhibits the reaction [ABCC6 protein affects the transport of N-ethylmaleimide-S-glutathione] (PMID 11880368)
- Indomethacin inhibits the reaction [ABCC6 protein affects the transport of N-ethylmaleimide-S-glutathione] (PMID 11880368)
- Probenecid inhibits the reaction [ABCC6 protein affects the transport of N-ethylmaleimide-S-glutathione] (PMID 11880368)
